Text mining of the figure suggests these Homo sapiens genes: AR, CD200, PCNA

Caption: Schematic diagram of the mechanism of exosome treatment of androgenetic alopecia. Dihydrotestosterone miniaturizes hair follicles via the androgenic/ androgen receptor pathway, while exosomes regulate hair follicle stem cell stemness via the RAS/ERK pathway, thereby promoting hair follicle cell proliferation
Paper: Exosomes derived from Umbilical cord mesenchymal stem cell promote hair regrowth in C57BL6 mice through upregulation of the RAS/ERK signaling pathway. Yongcui Mao, et al. J Transl Int Med. 2024 Nov 6;12(5). PMC11538887, F8
Pathway figure: Mechanism of exosome treatment of androgenetic alopecia
